Agps (MGI:MGI:2443065)
Organism: Mus musculus
Type: Gene Ontology causal activity model

Annotated activities:
- Agps has alkylglycerone-phosphate synthase activity [GO_REF:0000008]
- Agps acts causally upstream of or within lipid biosynthetic process [GO_REF:0000008]
Other statements:
- Agps (located in mitochondrion) [PMID 18614015]
- Agps (located in peroxisome) [GO_REF:0000008]